Glycogen biosynthesis in Alteromonas mediterranea (strain DSM 17117 / CIP 110805 / LMG 28347 / Deep ecotype)

Class: Glycan biosynthesis

Member: Glucose-1-phosphate adenylyltransferase, gene glgC (MADE_1008400), UniProt B4RS18, EC 2.7.7.27
  alpha-D-glucose 1-phosphate + ATP + H(+) = ADP-alpha-D-glucose + diphosphate [RHEA:12120]
  Function: Involved in the biosynthesis of ADP-glucose, a building block required for the elongation reactions to produce glycogen. Catalyzes the reaction between ATP and alpha-D-glucose 1-phosphate (G1P) to produce pyrophosphate and ADP-Glc.
  Evidence for the pathway: by sequence model
